MRT4 (SGD:S000001492)
Organism: Saccharomyces cerevisiae S288C
Type: Gene Ontology causal activity model

Annotated activities:
- MRT4 has large ribosomal subunit rRNA binding [sequence alignment: PMID 19346338]
- MRT4 acts in rRNA processing [mutant phenotype: PMID 12837249]
- MRT4 acts in nuclear-transcribed mRNA catabolic process [mutant phenotype: PMID 10471698]
- MRT4 acts in ribosomal large subunit export from nucleus [mutant phenotype: PMID 19797079]
- MRT4 acts in ribosomal large subunit biogenesis [mutant phenotype: PMID 11583614]
Other statements:
- MRT4 (located in nucleolus) [direct assay: PMID 19797079]
- MRT4 (located in nucleoplasm) [direct assay: PMID 19797079]
- MRT4 (located in nucleus) [high throughput direct assay: PMID 14562095]
- MRT4 (part of preribosome, large subunit precursor) [high throughput direct assay: PMID 23212245]